Model comparing the role of Klf4 in vitro (A) and in vivo (B and C) after Gamma-irradiation
Krüppel-like factor 4 is a radioprotective factor for the intestine following γ-radiation-induced gut injury in mice. Daniel Talmasov, et al. Am J Physiol Gastrointest Liver Physiol. 2015 Jan 15;308(2):G121-G138. PMC4297857, F12

Model comparing the role of Klf4 in vitro (A) and in vivo (B and C) after γ-irradiation. A: in in vitro models, the expression of KLF4 is activated in a p53-dependent manner after γ-irradiation that then leads to increased p21 and decreased BAX expression. A net effect is to steer cells away from apoptosis and toward cell-cycle arrest. B: in vivo the interaction between p53, Klf4, and p21 might still hold in the intestinal epithelium following radiation injury; however, Klf4 might be required but not necessary for regulating the expression of p21. Klf4 is proposed to have short-term and a long-term roles in the intestinal epithelium following radiation injury. During the short term (gray boxes), Klf4 suppresses apoptosis and proliferation and is involved in DNA-repair response. During the long term (black boxes), Klf4 plays a role in increased crypt survival and might have a novel role in proliferation during the regenerative phase of the intestinal epithelium. C: in vivo deletion of Klf4 leads in the short term (gray boxes) to elevated p53, increased apoptosis, impaired DNA-damage repair, and unchecked proliferation. The expression of p21 shifts to a Klf4-independent pathway. In the long term (black boxes), p21 might divert crypt-cell fate toward senescence, and there is overall reduced crypt survival.

Automatic matches of the figure's words to Homo sapiens gene names (unchecked): TP53, TP63, TP73, CDKN1A, TCEAL1, NSG1, H3P16, KLF4
